Polyamine metabolism and cancer: treatments, challenges and opportunities
Polyamine metabolism and cancer: treatments, challenges and opportunities. Robert A. Casero, et al. Nat Rev Cancer. 2018 Nov;18(11):681-695. PMC6487480, F1

a | Arginase 1 (ARG1) produces ornithine from the amino acid arginine as part of the urea cycle. Ornithine decarboxylase (ODC) is a rate-limiting step in polyamine biosynthesis and produces the diamine 1,4-diaminobutane (putrescine). Decarboxylated S-adenosylmethionine (dcAdoMet) is the aminopropyl donor for spermidine synthase (SPDSY) and spermine synthase (SPMSY) for the synthesis of spermidine and spermine, respectively. Spermidine/spermine N1-acetyltransferase 1 (SSAT) catalyses the transfer of the acetyl group of acetyl-CoA to either spermidine or spermine, which can then either be excreted from the cell or serve as substrates for polyamine oxidase (PAOX). PAOX is a peroxisomal enzyme capable of catalyzing N1-acetylated polyamines. 3-Acetylaminopropanal (3-AAP) is a product of oxidation of the acetylated polyamines by PAOX. Spermine oxidase (SMOX) is a cytosolic and nuclear amine oxidase that directly oxidizes spermine to produce spermidine. 3-Aminopropanal (3-AP) is a product of the oxidation of spermine by SMOX. b | S-adenosylmethionine decarboxylase (AdoMetDC) is the second rate-limiting enzyme in polyamine biosynthesis and produces the aminopropyl donor dcAdoMet. Once decarboxylated, dcAdoMet cannot be used in methyl-transfer reactions. 5′-Methylthioadenosine (MTA) is the product resulting from the loss of the aminopropyl group of dcAdoMet in spermidine and spermine synthesis. 5′-methylthioadenosine phosphorylase (MTAP) converts MTA into adenine and 5-methylthioribose-1-phosphate. Adenine is converted to AMP by adenine phosphoribosyltransferase (APRT) using phosphoribosyl pyrophosphate (PRPP) as a phosphoribosyl donor and is converted to ATP by successive phosphorylation reactions using inorganic phosphate (Pi) as the donor. Methionine is salvaged from 5-methylthioribose-1-phosphate through a series of enzymatic steps, resulting in a substrate that can be combined with ATP to form S-adenosylmethionine (AdoMet) by the action of methionine adenosyltransferase 2 (MAT2). Ado, adenosine.

Automatic matches of the figure's words to Homo sapiens gene names (unchecked): ARG1, PAOX, SMOX, MTAP, ADO, APRT
